Transport, Outer Membrane Porin in an organism that the file does not name
Subsystem of Published model iMA945, a genome-scale metabolic model of an organism that the file does not name. It holds 247 reactions.
The model file names no subsystems; reactions are grouped by the subsystem or pathway that their identifiers have in BiGG, VMH, KEGG or MetaCyc, so a group may be only a fragment of its pathway.

- 12ppd-R [extracellular] ⇌ 12ppd-R [periplasm]. (R)-Propane-1,2-diol transport via diffusion (extracellular to periplasm), no gene assigned.
- 12ppd-S [extracellular] ⇌ 12ppd-S [periplasm]. (S)-Propane-1,2-diol transport via diffusion (extracellular to periplasm), no gene assigned.
- 23camp [extracellular] ⇌ 23camp [periplasm]. 23cAMP transport via diffusion (extracellular to periplasm), no gene assigned.
- 23ccmp [extracellular] ⇌ 23ccmp [periplasm]. 23cCMP transport via diffusion (extracellular to periplasm), no gene assigned.
- 23cgmp [extracellular] ⇌ 23cgmp [periplasm]. 23cGMP transport via diffusion (extracellular to periplasm), no gene assigned.
- 23cump [extracellular] ⇌ 23cump [periplasm]. 23cUMP transport via diffusion (extracellular to periplasm), no gene assigned.
- 23dappa [extracellular] ⇌ 23dappa [periplasm]. 2,3-diaminopropionate transport via diffusion, no gene assigned.
- 26dap-M [extracellular] ⇌ 26dap-M [periplasm]. meso-2,6-Diaminoheptanedioate transport via diffusion (extracellular to periplasm), no gene assigned.
- 34dhpac [extracellular] ⇌ 34dhpac [periplasm]. dihydroxyphenylacetaldehyde transport via diffusion (extracellular to periplasm), no gene assigned.
- 3amp [extracellular] ⇌ 3amp [periplasm]. 3AMP transport via diffusion (extracellular to periplasm), no gene assigned.
- 3cmp [extracellular] ⇌ 3cmp [periplasm]. 3CMP transport via diffusion (extracellular to periplasm), no gene assigned.
- 3gmp [extracellular] ⇌ 3gmp [periplasm]. 3GMP transport via diffusion (extracellular to periplasm), no gene assigned.
- LalaDgluMdap [extracellular] ⇌ LalaDgluMdap [periplasm]. LalaDgluMdap (tripeptide) transport via diffusion (extracellular to periplasm), no gene assigned.
- 3ump [extracellular] ⇌ 3ump [periplasm]. 3UMP transport via diffusion (extracellular to periplasm), no gene assigned.
- 4hoxpacd [extracellular] ⇌ 4hoxpacd [periplasm]. 4-hydroxyphenylacetaldehyde transport via diffusion (extracellular to periplasm), no gene assigned.
- LalaDgluMdapDala [extracellular] ⇌ LalaDgluMdapDala [periplasm]. LalaDgluMdapDala (pentapeptide) transport via diffusion (extracellular to periplasm), no gene assigned.
- 5dglcn [extracellular] ⇌ 5dglcn [periplasm]. 5-Dehydro-D-gluconate transport via diffusion (extracellular to periplasm), no gene assigned.
- 4abut [extracellular] ⇌ 4abut [periplasm]. 4-aminobutyrate transport via diffusion (extracellular to periplasm), no gene assigned.
- acac [extracellular] ⇌ acac [periplasm]. acetoacetate transport via diffusion (extracellular to periplasm), no gene assigned.
- acald [extracellular] ⇌ acald [periplasm]. acetaldehyde transport via diffusion (extracellular to periplasm), no gene assigned.
- acgal1p [extracellular] ⇌ acgal1p [periplasm]. N-acetyl-D-galactosamine 1-phosphate transport via diffusion (extracellular to periplasm), no gene assigned.
- acgal [extracellular] ⇌ acgal [periplasm]. N-acetyl-D-galactosamine transport via diffusion (extracellular to periplasm), no gene assigned.
- acgam1p [extracellular] ⇌ acgam1p [periplasm]. N-acetyl-D-glucosamine 1-phosphate transport via diffusion (extracellular to periplasm), no gene assigned.
- acgam [extracellular] ⇌ acgam [periplasm]. N-Acetyl-D-glucosamine transport via diffusion (extracellular to periplasm), no gene assigned.
- acmana [extracellular] ⇌ acmana [periplasm]. N-acetyl-D-mannosamine transport via diffusion (extracellular to periplasm), no gene assigned.
- acmum [extracellular] → acmum [periplasm]. N-acetylmuramate transport via diffusion (extracellular to periplasm)Transport, Outer Membrane Porin, no gene assigned.
- acser [extracellular] ⇌ acser [periplasm]. O-Acetyl-L-serine transport via diffusion (extracellular to periplasmTransport, Outer Membrane Porin, no gene assigned.
- ac [extracellular] ⇌ ac [periplasm]. Acetate transport via diffusion (extracellular to periplasm), no gene assigned.
- ade [extracellular] ⇌ ade [periplasm]. adenine transport via diffusion (extracellular to periplasm), no gene assigned.
- agm [extracellular] ⇌ agm [periplasm]. agmatine transport via diffusion (extracellular to periplasm), no gene assigned.
- akg [extracellular] ⇌ akg [periplasm]. alpha-ketoglutarate transport via diffusion (extracellular to periplasm), no gene assigned.
- alaala [extracellular] ⇌ alaala [periplasm]. D-alanyl-D-alanine (DalaDala) transport via diffusion (extracellular to periplasm), no gene assigned.
- ala-L [extracellular] ⇌ ala-L [periplasm]. L-alanine transport via diffusion (extracellular to periplasm), no gene assigned.
- all-D [extracellular] ⇌ all-D [periplasm]. Allose transport via diffusion (extracellular to periplasm), no gene assigned.
- alltn [extracellular] ⇌ alltn [periplasm]. allantoin transport via diffusion (extracellular to periplasm), no gene assigned.
- amp [extracellular] ⇌ amp [periplasm]. AMP transport via diffusion (extracellular to periplasm), no gene assigned.
- anhgm [extracellular] ⇌ anhgm [periplasm]. GlcNAc-anhMurNAc transport via diffusion (extracellular to periplasm)Transport, Outer Membrane Porin, no gene assigned.
- arab-L [extracellular] ⇌ arab-L [periplasm]. L-arabinose transport via diffusion (extracellular to periplasm), no gene assigned.
- arbt [extracellular] → arbt [periplasm]. arbutin transport via PEP:Pyr PTS (extracellular to periplasm), no gene assigned.
- arg-L [extracellular] ⇌ arg-L [periplasm]. L-arginine transport via diffusion (extracellular to periplasm), no gene assigned.
- ascb-L [extracellular] ⇌ ascb-L [periplasm]. L-ascorbate transport via diffusion (extracellular to periplasm), no gene assigned.
- asn-L [extracellular] ⇌ asn-L [periplasm]. L-asparagine transport via diffusion (extracellular to periplasm), no gene assigned.
- aso3 [extracellular] ⇌ aso3 [periplasm]. arsenite transport via diffusion (extracellular to periplasm), no gene assigned.
- asp-L [extracellular] ⇌ asp-L [periplasm]. L-aspartate transport via diffusion (extracellular to periplasm), no gene assigned.
- ala-B [extracellular] ⇌ ala-B [periplasm]. beta-alanine transport via diffusion (extracellular to periplasm), no gene assigned.
- butso3 [extracellular] ⇌ butso3 [periplasm]. butanesulfonate transport via diffusion (extracellular to periplasm), no gene assigned.
- but [extracellular] ⇌ but [periplasm]. Butyrate transport via diffusion (extracellular to periplasm), no gene assigned.
- ca2 [extracellular] ⇌ ca2 [periplasm]. calcium (Ca+2) transport via diffusion (extracellular to periplasm) (EC 3.6.3.8), no gene assigned.
- cd2 [extracellular] ⇌ cd2 [periplasm]. cadmium (Cd+2) transport via diffusion (extracellular to periplasm), no gene assigned.
- cgly [extracellular] ⇌ cgly [periplasm]. L-Cysteinylglycine transport via diffusion (extracellular to periplasm), no gene assigned.
- chol [extracellular] ⇌ chol [periplasm]. choline transport via diffusion (extracellular to periplasm), no gene assigned.
- cit [extracellular] ⇌ cit [periplasm]. citrate transport via diffusion (extracellular to periplasm), no gene assigned.
- cl [extracellular] ⇌ cl [periplasm]. chloride (Cl-1) transport via diffusion (extracellular to periplasm), no gene assigned.
- cmp [extracellular] ⇌ cmp [periplasm]. CMP transport via diffusion (extracellular to periplasm), no gene assigned.
- co2 [extracellular] ⇌ co2 [periplasm]. CO2 transport via diffusion (extracellular to periplasm), no gene assigned.
- cobalt2 [extracellular] ⇌ cobalt2 [periplasm]. cobalt (Co+2) transport via diffusion (extracellular to periplasm), no gene assigned.
- crn [extracellular] ⇌ crn [periplasm]. L-carnitine transport via diffusion (extracellular to periplasm), no gene assigned.
- csn [extracellular] ⇌ csn [periplasm]. cytosine transport via diffusion (extracellular to periplasm), no gene assigned.
- cu2 [extracellular] ⇌ cu2 [periplasm]. copper (Cu+2) transport via diffusion (extracellular to periplasm), no gene assigned.
- cu [extracellular] ⇌ cu [periplasm]. copper (Cu+1) transport via diffusion (extracellular to periplasm), no gene assigned.
- cyan [extracellular] ⇌ cyan [periplasm]. Cyanide transport via diffusion (extracellular to periplasm), no gene assigned.
- cynt [extracellular] ⇌ cynt [periplasm]. Cyanate transport via diffusion (extracellular to periplasm), no gene assigned.
- cys-D [extracellular] ⇌ cys-D [periplasm]. D-cysteine transport via diffusion (extracellular to periplasm), no gene assigned.
- cys-L [extracellular] ⇌ cys-L [periplasm]. L-cysteine transport via diffusion (extracellular to periplasm), no gene assigned.
- cytd [extracellular] ⇌ cytd [periplasm]. cytidine transport via diffusion (extracellular to periplasm), no gene assigned.
- ala-D [extracellular] ⇌ ala-D [periplasm]. D-Alanine transport via diffusion (extracellular to periplasm), no gene assigned.
- damp [extracellular] ⇌ damp [periplasm]. dAMP transport via diffusion (extracellular to periplasm), no gene assigned.
- 15dap [extracellular] ⇌ 15dap [periplasm]. 1,5-Diaminopentane transport via diffusion (extracellular to periplasm), no gene assigned.
- dca [extracellular] ⇌ dca [periplasm]. Decanoate transport via diffusion (extracellular to periplasm), no gene assigned.
- dcmp [extracellular] ⇌ dcmp [periplasm]. dCMP transport via diffusion (extracellular to periplasm), no gene assigned.
- 2ddglcn [extracellular] ⇌ 2ddglcn [periplasm]. 2-dehydro-3-deoxy-D-gluconate transport via diffusion (extracellular to periplasm), no gene assigned.
- dgmp [extracellular] ⇌ dgmp [periplasm]. dGMP transport via diffusion (extracellular to periplasm), no gene assigned.
- dgsn [extracellular] ⇌ dgsn [periplasm]. deoxyguanosine transport via diffusion (extracellular to periplasm), no gene assigned.
- dha [extracellular] ⇌ dha [periplasm]. Dihydroxyacetone transport via diffusion (extracellular to periplasm), no gene assigned.
- dimp [extracellular] ⇌ dimp [periplasm]. dIMP transport via diffusion (extracellular to periplasm), no gene assigned.
- din [extracellular] ⇌ din [periplasm]. deoxyinosine transport via diffusion (extracellular to periplasm), no gene assigned.
- dmso [extracellular] ⇌ dmso [periplasm]. Dimethyl sulfoxide transport via diffusion (extracellular to periplasm), no gene assigned.
- dms [extracellular] ⇌ dms [periplasm]. Dimethyl sulfide transport via diffusion (extracellular to periplasm), no gene assigned.
- dopa [extracellular] ⇌ dopa [periplasm]. dopamine transport via diffusion (extracellular to periplasm), no gene assigned.
- ser-D [extracellular] ⇌ ser-D [periplasm]. D-serine transport via diffusion (extracellular to periplasm), no gene assigned.
- dtmp [extracellular] ⇌ dtmp [periplasm]. dTMP transport via diffusion (extracellular to periplasm), no gene assigned.
- dump [extracellular] ⇌ dump [periplasm]. dUMP transport via diffusion (extracellular to periplasm), no gene assigned.
- etha [extracellular] ⇌ etha [periplasm]. ethanolamine transport via diffusion (extracellular), no gene assigned.
- ethso3 [extracellular] ⇌ ethso3 [periplasm]. ethanesulfonate transport via diffusion (extracellular to periplasm), no gene assigned.
- etoh [extracellular] ⇌ etoh [periplasm]. ethanol transport via diffusion (extracellular to periplasm), no gene assigned.
- f6p [extracellular] ⇌ f6p [periplasm]. fructose 6-phosphate transport via diffusion (extracellular to periplasm), no gene assigned.
- fald [extracellular] ⇌ fald [periplasm]. formaldehyde transport via diffusion (extracellular to periplasm), no gene assigned.
- fe2 [extracellular] ⇌ fe2 [periplasm]. iron (II) transport via diffusion (extracellular to periplasm), no gene assigned.
- fe3 [extracellular] ⇌ fe3 [periplasm]. iron (III) transport via diffusion (extracellular to periplasm), no gene assigned.
- for [extracellular] ⇌ for [periplasm]. formate transport via diffusion (extracellular to periplasm), no gene assigned.
- frulys [extracellular] ⇌ frulys [periplasm]. fructoselysine transporter via diffusion (extracellular), no gene assigned.
- fru [extracellular] ⇌ fru [periplasm]. D-fructose transport via diffusion (extracellular to periplasm), no gene assigned.
- fruur [extracellular] ⇌ fruur [periplasm]. D-fructuronate transport via diffusion (extracellular), no gene assigned.
- fuc-L [extracellular] ⇌ fuc-L [periplasm]. L-fucose transport via diffusion (extracellular to periplasm), no gene assigned.
- fum [extracellular] ⇌ fum [periplasm]. Fumarate transport via diffusion (extracellular to periplasm), no gene assigned.
- g1p [extracellular] ⇌ g1p [periplasm]. D-glucose 1-phosphate transport via diffusion, no gene assigned.
- g3pc [extracellular] ⇌ g3pc [periplasm]. glycero-3-phosphocholine transport via diffusion (extracellular to periplasm)Transport, Outer Membrane Porin, no gene assigned.
- g3pe [extracellular] ⇌ g3pe [periplasm]. glycero-3-phosphoethanolamine transport via diffusion (extracellular to periplasm), no gene assigned.
- g3pg [extracellular] ⇌ g3pg [periplasm]. glycerophoglycerol transport via diffusion (extracellular to periplasm), no gene assigned.
- g3pi [extracellular] ⇌ g3pi [periplasm]. glycero-3-phospho-1-inositol transport via diffusion (extracellular to periplasm), no gene assigned.
- g3ps [extracellular] ⇌ g3ps [periplasm]. glycerophosphserine transport via diffusion (extracellular to periplasm), no gene assigned.
- g6p [extracellular] ⇌ g6p [periplasm]. glucose 6-phosphate transport via diffusion (extracellular to periplasm), no gene assigned.
- gal1p [extracellular] ⇌ gal1p [periplasm]. D-galactose 1-phosphate transport via diffusion (extracellular to periplasm), no gene assigned.
- gal-bD [extracellular] ⇌ gal-bD [periplasm]. beta D-galactose transport via diffusion (extracellular to periplasm)Transport, Outer Membrane Porin, no gene assigned.
- galctn-L [extracellular] ⇌ galctn-L [periplasm]. L-galactonate transport via diffusion (extracellular to periplasm), no gene assigned.
- galctn-D [extracellular] ⇌ galctn-D [periplasm]. D-galactonate transport via diffusion (extracellular to periplasm), no gene assigned.
- galct-D [extracellular] ⇌ galct-D [periplasm]. D-galactarte transport via diffusion (extracellular to periplasm), no gene assigned.
- gal [extracellular] ⇌ gal [periplasm]. D-galactose transport via diffusion (extracellular to periplasm), no gene assigned.
- galt [extracellular] ⇌ galt [periplasm]. Galactitol transport via diffusion (extracellular to periplasm), no gene assigned.
- galur [extracellular] ⇌ galur [periplasm]. D-galacturonate transport via diffusion (extracellular to periplasm), no gene assigned.
- gam6p [extracellular] ⇌ gam6p [periplasm]. D-glucosamine 6-phosphate transport via diffusion (extracellular to periplasm), no gene assigned.
- gam [extracellular] ⇌ gam [periplasm]. D-glucosamine transport via diffusion (extracellular to periplasm), no gene assigned.
- gbbtn [extracellular] ⇌ gbbtn [periplasm]. gamma-butyrobetaine transport via diffusion (extracellular to periplasm), no gene assigned.
- gdp [extracellular] ⇌ gdp [periplasm]. GDP transport via diffusion (extracellular to periplasm), no gene assigned.
- glcn [extracellular] ⇌ glcn [periplasm]. D-gluconate transport via diffusion (extracellular to periplasm), no gene assigned.
- glcr [extracellular] ⇌ glcr [periplasm]. D-glucarate transport via diffusion (extracellular to periplasm), no gene assigned.
- glc-D [extracellular] ⇌ glc-D [periplasm]. glucose transport via diffusion (extracellular to periplasm), no gene assigned.
- glcur1p [extracellular] ⇌ glcur1p [periplasm]. D-glucuronate 1-phosphate transport via diffusion (extracellular to periplasm), no gene assigned.
- glcur [extracellular] ⇌ glcur [periplasm]. D-glucuronat transport via diffusion (extracellular to periplasm), no gene assigned.
- gln-L [extracellular] ⇌ gln-L [periplasm]. L-glutamine transport via diffusion (extracellular to periplasm), no gene assigned.
- glu-L [extracellular] ⇌ glu-L [periplasm]. L-glutamate transport via diffusion (extracellular to periplasm), no gene assigned.
- glyald [extracellular] ⇌ glyald [periplasm]. Glyceraldehyde transport via diffusion (extracellular to periplasm), no gene assigned.
- glyb [extracellular] ⇌ glyb [periplasm]. Glycine betaine transport via diffusion (extracellular to periplasm), no gene assigned.
- glyc2p [extracellular] ⇌ glyc2p [periplasm]. Glycerol-2-phosphate transport via diffusion (extracellular to periplasm), no gene assigned.
- glyc3p [extracellular] ⇌ glyc3p [periplasm]. Glycerol-3-phosphate transport via diffusion (extracellular to periplasm), no gene assigned.
- glyc-R [extracellular] ⇌ glyc-R [periplasm]. D-glycerate transport via diffusion (extracellular to periplasm), no gene assigned.
- glyclt [extracellular] ⇌ glyclt [periplasm]. glycolate transport via diffusion (extracellular to periplasm), no gene assigned.
- glyc [extracellular] ⇌ glyc [periplasm]. glycerol transport via diffusion (extracellular to periplasm), no gene assigned.
- gly [extracellular] ⇌ gly [periplasm]. Glycine transport via diffusion (extracellular to periplasm), no gene assigned.
- gmp [extracellular] ⇌ gmp [periplasm]. GMP transport via diffusion (extracellular to periplasm), no gene assigned.
- gsn [extracellular] ⇌ gsn [periplasm]. guanosine transport via diffusion (extracellular to periplasm), no gene assigned.
- gthox [extracellular] ⇌ gthox [periplasm]. glutathione (ox) transport via diffusion (extracellular to periplasm)Transport, Outer Membrane Porin, no gene assigned.
- gthrd [extracellular] ⇌ gthrd [periplasm]. glutathione transport via diffusion (extracellular to periplasm), no gene assigned.
- gtp [extracellular] ⇌ gtp [periplasm]. GTP transport via diffusion (extracellular to periplasm), no gene assigned.
- h2o2 [extracellular] ⇌ h2o2 [periplasm]. hydrogen peroxide transport via diffusion (external), no gene assigned.
- h2o [extracellular] ⇌ h2o [periplasm]. H2O transport via diffusion (extracellular to periplasm), no gene assigned.
- h2s [extracellular] ⇌ h2s [periplasm]. h2s transport via diffusion (extracellular to periplasm), no gene assigned.
- h2 [extracellular] ⇌ h2 [periplasm]. hydrogen transport via diffusion (extracellular to periplasm), no gene assigned.
- 3hcinnm [extracellular] ⇌ 3hcinnm [periplasm]. 3-hydroxycinnamic acid transport via diffusion (extracellular to periplasm), no gene assigned.
- hg2 [extracellular] ⇌ hg2 [periplasm]. mercury (Hg+2) transport via diffusion (extracellular to periplasm), no gene assigned.
- his-L [extracellular] ⇌ his-L [periplasm]. L-histidine transport via diffusion (extracellular to periplasm), no gene assigned.
- hom-L [extracellular] ⇌ hom-L [periplasm]. L-homoserine transport via diffusion (extracellular to periplasm), no gene assigned.
- 3hpppn [extracellular] ⇌ 3hpppn [periplasm]. 3-(3-hydroxyphenyl)propionate transport via diffusion (extracellular to periplasm), no gene assigned.
- h [extracellular] ⇌ h [periplasm]. proton transport via diffusion (extracellular to periplasm), no gene assigned.
- hxa [extracellular] ⇌ hxa [periplasm]. Hexanoate transport via diffusion (extracellular to periplasm), no gene assigned.
- hxan [extracellular] ⇌ hxan [periplasm]. Hypoxanthine transport via diffusion (extracellular to periplasm), no gene assigned.
- idon-L [extracellular] ⇌ idon-L [periplasm]. L-idonate transport via diffusion (extracellular to periplasm), no gene assigned.
- ile-L [extracellular] ⇌ ile-L [periplasm]. L-isoleucine transport via diffusion (extracellular to periplasm), no gene assigned.
- imp [extracellular] ⇌ imp [periplasm]. IMP transport via diffusion (extracellular to periplasm), no gene assigned.
- indole [extracellular] ⇌ indole [periplasm]. Indole transport via diffusion (extracellular to periplasm), no gene assigned.
- inost [extracellular] ⇌ inost [periplasm]. inositol transport via diffusion (extracellular to periplasm), no gene assigned.
- isetac [extracellular] ⇌ isetac [periplasm]. isethionate transport via diffusion (extracellular to periplasm), no gene assigned.
- k [extracellular] ⇌ k [periplasm]. potassium transport via diffusion (extracellular to periplasm), no gene assigned.
- lcts [extracellular] ⇌ lcts [periplasm]. Lactose transport via diffusion (extracellular to periplasm), no gene assigned.
- leu-L [extracellular] ⇌ leu-L [periplasm]. L-leucine transport via diffusion (extracellular to periplasm), no gene assigned.
- lys-L [extracellular] ⇌ lys-L [periplasm]. L-lysine transport via diffusion (extracellular to periplasm), no gene assigned.
- lyx-L [extracellular] ⇌ lyx-L [periplasm]. L-Lyxose transport via diffusion (extracellular to periplasm), no gene assigned.
- mal-D [extracellular] ⇌ mal-D [periplasm]. D-Malate transport via diffusion (extracellular to periplasm), no gene assigned.
- mal-L [extracellular] ⇌ mal-L [periplasm]. Malate transport via diffusion (extracellular to periplasm), no gene assigned.
- man6p [extracellular] ⇌ man6p [periplasm]. Mannose 6-phosphate transport via diffusion (extracellular to periplasm), no gene assigned.
- manglyc [extracellular] ⇌ manglyc [periplasm]. 2-O-alpha-mannosyl-D-glycerate transport via diffusion (extracellular to periplasm), no gene assigned.
- man [extracellular] ⇌ man [periplasm]. D-mannose transport via diffusion (extracellular to periplasm), no gene assigned.
- melib [extracellular] ⇌ melib [periplasm]. melibiose transport via diffusion (extracellular to periplasm), no gene assigned.
- met-D [extracellular] ⇌ met-D [periplasm]. D-methionine transport via diffusion (extracellular to periplasm), no gene assigned.
- metsox-S-L [extracellular] ⇌ metsox-S-L [periplasm]. L-methionine S-oxide diffusion (extracellular), no gene assigned.
- metsox-R-L [extracellular] ⇌ metsox-R-L [periplasm]. L-methionine R-oxide diffusion (extracellular), no gene assigned.
- met-L [extracellular] ⇌ met-L [periplasm]. L-methionine transport via diffusion (extracellular to periplasm), no gene assigned.
- mg2 [extracellular] ⇌ mg2 [periplasm]. magnesium (Mg+2) transport via diffusion (extracellular to periplasm), no gene assigned.
- mmet [extracellular] ⇌ mmet [periplasm]. S-methyl-L-methionine transport via diffusion (extracellular to periplasm), no gene assigned.
- mnl [extracellular] ⇌ mnl [periplasm]. mannitol transport via diffusion (extracellular to periplasm), no gene assigned.
- mn2 [extracellular] ⇌ mn2 [periplasm]. Manganese (Mn+2) transport via diffusion (extracellular to periplasm), no gene assigned.
- mobd [extracellular] ⇌ mobd [periplasm]. molybdate transport via diffusion (extracellular to periplasm), no gene assigned.
- mso3 [extracellular] ⇌ mso3 [periplasm]. methanesulfonate transport via diffusion (extracellular to periplasm), no gene assigned.
- n2o [extracellular] ⇌ n2o [periplasm]. nitrious oxide transport via diffusion (extracellular to periplasm), no gene assigned.
- nac [extracellular] ⇌ nac [periplasm]. Nicotinic acid transport via diffusion (extracellular to periplasm), no gene assigned.
- na1 [extracellular] ⇌ na1 [periplasm]. sodium transport via diffusion (extracellular to periplasm), no gene assigned.
- nh4 [extracellular] ⇌ nh4 [periplasm]. ammonia transport via diffusion (extracellular to periplasm), no gene assigned.
- ni2 [extracellular] ⇌ ni2 [periplasm]. nickel transport via diffusion (extracellular to periplasm), no gene assigned.
- nmn [extracellular] ⇌ nmn [periplasm]. NMN transport via diffusion (extracellular to periplasm), no gene assigned.
- no2 [extracellular] ⇌ no2 [periplasm]. nitrite transport via diffusion (extracellular to periplasm), no gene assigned.
- no3 [extracellular] ⇌ no3 [periplasm]. nitrate transport via diffusion (extracellular to periplasm), no gene assigned.
- no [extracellular] ⇌ no [periplasm]. nitric oxide transport via diffusion (extracellular to periplasm), no gene assigned.
- o2s [extracellular] ⇌ o2s [periplasm]. superoxide anion transport via diffusion (extracellular to periplasm), no gene assigned.
- o2 [extracellular] ⇌ o2 [periplasm]. oxygen transport via diffusion (extracellular to periplasm), no gene assigned.
- octa [extracellular] ⇌ octa [periplasm]. Octanoate transport via diffusion (extracellular to periplasm), no gene assigned.
- orn [extracellular] ⇌ orn [periplasm]. ornithine transport via diffusion (extracellular to periplasm), no gene assigned.
- orot [extracellular] ⇌ orot [periplasm]. Orotate transport via diffusion (extracellular to periplasm), no gene assigned.
- pacald [extracellular] ⇌ pacald [periplasm]. phenethylacetaldehyde transport via diffusion (extracellular to periplasm), no gene assigned.
- peamn [extracellular] ⇌ peamn [periplasm]. phenethylamine transport via diffusion (extracellular to periplasm), no gene assigned.
- phe-L [extracellular] ⇌ phe-L [periplasm]. L-phenylalanine transport via diffusion (extracellular to periplasm), no gene assigned.
- pi [extracellular] ⇌ pi [periplasm]. phosphate transport via diffusion (extracellular to periplasm), no gene assigned.
- pnto-R [extracellular] ⇌ pnto-R [periplasm]. Pantothenate transport via diffusion (extracellular to periplasm), no gene assigned.
- ppal [extracellular] ⇌ ppal [periplasm]. propanal transport via diffusion (extracellular to periplasm), no gene assigned.
- ppa [extracellular] ⇌ ppa [periplasm]. propionate transport via diffusion, no gene assigned.
- pppn [extracellular] ⇌ pppn [periplasm]. 3-phenylpropionate transport via diffusion (extracellular to periplasm), no gene assigned.
- ppt [extracellular] ⇌ ppt [periplasm]. Phosphonate transport via diffusion (extracellular to periplasm), no gene assigned.
- progly [extracellular] ⇌ progly [periplasm]. L-Prolinylglycine transport via diffusion (extracellular to periplasmTransport, Outer Membrane Porin, no gene assigned.
- pro-L [extracellular] ⇌ pro-L [periplasm]. L-proline transport via diffusion (extracellular to periplasm), no gene assigned.
- psclys [extracellular] ⇌ psclys [periplasm]. psicoselysine transporter via diffusion (extracellular), no gene assigned.
- pser-L [extracellular] ⇌ pser-L [periplasm]. phospho-L-serine transport via diffusion (extracellular to periplasm), no gene assigned.
- ptrc [extracellular] ⇌ ptrc [periplasm]. putrescine transport via diffusion (extracellular to periplasm), no gene assigned.
- pyr [extracellular] ⇌ pyr [periplasm]. pyruvate transport via diffusion (extracellular to periplasm), no gene assigned.
- r5p [extracellular] ⇌ r5p [periplasm]. Ribose 5-phosphate transport via diffusion (extracellular to periplasm), no gene assigned.
- rib-D [extracellular] ⇌ rib-D [periplasm]. ribose transport via diffusion (extracellular to periplasm), no gene assigned.
- rmn [extracellular] ⇌ rmn [periplasm]. L-rhamnose transport via diffusion (extracellular to periplasm), no gene assigned.
- sbt-D [extracellular] ⇌ sbt-D [periplasm]. D-sorbitol transport via diffusion (extracellular to periplasm), no gene assigned.
- ser-L [extracellular] ⇌ ser-L [periplasm]. L-serine transport via diffusion (extracellular to periplasm), no gene assigned.
- skm [extracellular] ⇌ skm [periplasm]. shikimate transport via diffusion (extracellular to periplasm), no gene assigned.
- so2 [extracellular] ⇌ so2 [periplasm]. SO2 transport via diffusion (extracellular to periplasm), no gene assigned.
- so3 [extracellular] ⇌ so3 [periplasm]. sulfite transport via diffusion (extracellular to periplasm), no gene assigned.
- so4 [extracellular] ⇌ so4 [periplasm]. sulfate transport via diffusion (extracellular to periplasm), no gene assigned.
- spmd [extracellular] ⇌ spmd [periplasm]. spermidine transport via diffusion (extracellular to periplasm), no gene assigned.
- succ [extracellular] ⇌ succ [periplasm]. succinate transport via diffusion (extracellular to periplasm), no gene assigned.
- sucr [extracellular] ⇌ sucr [periplasm]. sucrose transport transport via diffusion (extracellular to periplasm), no gene assigned.
- sulfac [extracellular] ⇌ sulfac [periplasm]. sulfoaceate transport via diffusion (extracellular to periplasm), no gene assigned.
- tartr-L [extracellular] ⇌ tartr-L [periplasm]. Tartrate transport via diffusion (extracellular to periplasm), no gene assigned.
- taur [extracellular] ⇌ taur [periplasm]. taurine transport via diffusion (extracellular to periplasm), no gene assigned.
- tcynt [extracellular] ⇌ tcynt [periplasm]. Thiocyanate transport via diffusion (extracellular to periplasm), no gene assigned.
- thymd [extracellular] ⇌ thymd [periplasm]. thymidine transport via diffusion (extracellular to periplasm), no gene assigned.
- thm [extracellular] ⇌ thm [periplasm]. Thiamine transport via diffusion (extracellular to periplasm), no gene assigned.
- thrp [extracellular] ⇌ thrp [periplasm]. phospho-L-threonine transport via diffusion (extracellular to periplasm), no gene assigned.
- thr-L [extracellular] ⇌ thr-L [periplasm]. L-threonine transport via diffusion (extracellular to periplasm), no gene assigned.
- thym [extracellular] ⇌ thym [periplasm]. thymine transport via diffusion (extracellular to periplasm), no gene assigned.
- tmao [extracellular] ⇌ tmao [periplasm]. Trimethylamine N-oxide transport via diffusion (extracellular to periplasm), no gene assigned.
- tma [extracellular] ⇌ tma [periplasm]. Trimethylamine transport via diffusion (extracellular to periplasm), no gene assigned.
- tre [extracellular] ⇌ tre [periplasm]. trehalose transport via diffusion (extracellular to periplasm), no gene assigned.
- trp-L [extracellular] ⇌ trp-L [periplasm]. L-tryptophan transport via diffusion (extracellular to periplasm), no gene assigned.
- tsul [extracellular] ⇌ tsul [periplasm]. thiosulfate transport via diffusion (extracellular to periplasm), no gene assigned.
- tungs [extracellular] ⇌ tungs [periplasm]. tungstate transport via diffusion (extracellular to periplasm), no gene assigned.
- tym [extracellular] ⇌ tym [periplasm]. tyramine transport via diffusion (extracellular to periplasm), no gene assigned.
- tyrp [extracellular] ⇌ tyrp [periplasm]. phopho-L-tyrosine transport via diffusion (extracellular to periplasm), no gene assigned.
- tyr-L [extracellular] ⇌ tyr-L [periplasm]. L-tyrosine transport via diffusion (extracellular to periplasm), no gene assigned.
- uacgam [extracellular] ⇌ uacgam [periplasm]. UDP-N-acetyl-D-glucosamine transport via diffusion (extracellular to periplasm), no gene assigned.
- udpacgal [extracellular] ⇌ udpacgal [periplasm]. UDP-N-acetyl-D-galactosamine transport via diffusion (extracellular to periplasm), no gene assigned.
- udpgal [extracellular] ⇌ udpgal [periplasm]. UDPgalactose transport via diffusion (extracellular to periplasm), no gene assigned.
- udpglcur [extracellular] ⇌ udpglcur [periplasm]. UDP-D-glucuronate transport via diffusion (extracellular to periplasmTransport, Outer Membrane Porin, no gene assigned.
- udpg [extracellular] ⇌ udpg [periplasm]. UDPglucose transport via diffusion (extracellular to periplasm), no gene assigned.
- ump [extracellular] ⇌ ump [periplasm]. UMP transport via diffusion (extracellular to periplasm), no gene assigned.
- ura [extracellular] ⇌ ura [periplasm]. uracil transport via diffusion (extracellular to periplasm), no gene assigned.
- urea [extracellular] ⇌ urea [periplasm]. Urea transport via diffusion (extracellular to periplasm), no gene assigned.
- val-L [extracellular] ⇌ val-L [periplasm]. L-valine transport via diffusion (extracellular to periplasm), no gene assigned.
- xan [extracellular] ⇌ xan [periplasm]. xanthine transport via diffusion (extracellular to periplasm), no gene assigned.
- xmp [extracellular] ⇌ xmp [periplasm]. XMP transport via diffusion (extracellular to periplasm), no gene assigned.
- xtsn [extracellular] ⇌ xtsn [periplasm]. xanthosine transport via diffusion (extracellular to periplasm), no gene assigned.
- xyl-D [extracellular] ⇌ xyl-D [periplasm]. D-xylose transport via diffusion (extracellular to periplasm), no gene assigned.
- xylu-L [extracellular] ⇌ xylu-L [periplasm]. L-xylulose transport via diffusion (extracellular to periplasm), no gene assigned.
- zn2 [extracellular] ⇌ zn2 [periplasm]. zinc (Zn+2) transport via diffusion (extracellular to periplasm), no gene assigned.